# Hesperidin (JAN)
KEGG drug D01038

## Properties
* Formula: C28H34O15
* Exact mass: 610.1898
* Mol weight: 610.56

## Efficacy
* Vascular protectant

## Classification
* Risk category of Japanese OTC drugs > Third-class OTC drugs > Inorganic and organic chemicals > Hesperidin

## Comment
* Same as: C09755

## Cross-references
* CAS: 520-26-3
* PubChem: 7848101
* ChEBI: 28775
* LigandBox: D01038
* NIKKAJI: J4.480F
